EC 3.5.3.1: arginase (BRENDA) (part 1 of 8)
Reaction: L-arginine + H2O = L-ornithine + Urea
Class: Hydrolases > Acting on carbon-nitrogen bonds, other than peptide bonds > In linear amidines
Synonyms: ARG, Arg I, Arg II, ARG1, ARG2, ARGAH1, ARGAH2, ArgI, arginase, arginase 1, arginase I, arginase II, arginase type I, arginase-2, arginase1, arginine amidinase, arginine amidohydrolase-1, arginine amidohydrolase-2, arginine transamidinase, canavanase, human arginase type I, Kidney-type arginase, L-arginase, L-arginine amidino hydrolase, L-arginine amidinohydrolase, L-arginine amidohydrolase, L-arginine ureahydrolase, Liver-type arginase, mitochondrial arginase, More, Non-hepatic arginase, PMN arginase, recombinant human arginase I, rhArg-PEG, rhArg1, RocF, serum arginase, SmARG, tissue arginase, type II arginase
BRENDA pathways: arginine metabolism; polyamine pathway; urea cycle
KEGG pathways: Arginine and proline metabolism; Biosynthesis of secondary metabolites
MetaCyc pathways: L-Ndelta-acetylornithine biosynthesis; L-arginine degradation I (arginase pathway); L-arginine degradation III (arginine decarboxylase/agmatinase pathway); L-arginine degradation VI (arginase 2 pathway); L-arginine degradation VII (arginase 3 pathway); L-citrulline biosynthesis; canavanine degradation; putrescine biosynthesis I; putrescine biosynthesis III; urea cycle

Protein in Homo sapiens: studied in [Reyero 1975, Beruter 1978, Colombo 1984, Ikemoto 1990, Orellana 2002, Cox 2001, Erdely 2006, Ming 2004, Topal 2006, Schnorr 2008, Iyamu 2007, Kashyap 2008, Alarcon 2006, Yang 2006, Shishova 2009, Tsui 2009, Lam 2009, Oberlies 2009, Gannon 2010, Moon 2014]; 2 isoenzymes [Grody 1987]; isozyme type II [Colleluori 2001a, Colleluori 2001b]; isozyme II [Cama 2003]; patients with cystic fibrosis, before and after 14 days of antibiotic treatment for pulmonary exacerbation [Grasemann 2005]; isoform arginase II [Lopez 2005]; outpatients with sickle cell disease [Morris 2005]; isoforms arginase-I and arginase-II [Ishikawa 2006]; ARG1 (P05089) (isoform arginase I) [Di Costanzo 2005]; recombinat isoform arginase I [Carvajal 2004]; ARG1 (P05089) [Di Costanzo 2007, Garcia 2009, Di Costanzo 2010, Ilies 2010, Stone 2010, Zakalskiy 2012, Glazer 2011]; ARG1 (P05089) (control and physician-diagnosed asthma patients; ARG1 (P05089): control and physician-diagnosed asthma patients) [North 2009]; ARG1 (P05089), ARG2 (P78540) (ARG1 (P05089): patients with liver cirrhosis or metastatic tumors; ARG2 (P78540): patients with liver cirrhosis or metastatic tumors) [Chrzanowska 2008]; ARG1 (P05089), ARG2 (P78540) [Dowling 2008, Tommasi 2018]; patients with histologically proven carcinoma of the gallbladder and 20 patients with cholecystitis [Shukla 2009]; ARG2 (P78540) [Chrzanowska 2009, Golebiowski 2013]
Reaction and mechanism in Homo sapiens: L-arginine + H2O = L-ornithine + urea (also hydrolyses alpha-N-substituted L-arginines and canavanine) [Colleluori 2001a]; L-arginine + H2O = L-ornithine + urea (substrate binding structure) [Cox 2001]; L-arginine + H2O = L-ornithine + urea (hydrolysis via a metall-activated hydroxide mechanism, substrate binding structure) [Cama 2003]; L-arginine + H2O = L-ornithine + urea (H141 as general acid to protonate the leaving amino group of L-ornithine during catalysis) [Di Costanzo 2005]
Natural substrates and products in Homo sapiens: L-arginine + H2O -> L-ornithine + urea (enzyme is involved in net production of ornithine, a precursor of polyamines, glutamate, and proline, enzyme is also involved in regulation of nitric oxide biosynthesis by modulating arginine availability for nitric oxide synthase) [Colleluori 2001a]; L-arginine + H2O -> L-ornithine + urea (enzyme is involved in regulation of nitric oxide biosynthesis by modulating arginine availability for nitric oxide synthase) [Colleluori 2001b]; L-arginine + H2O => L-ornithine + urea (enzyme is involved in regulating L-arginine bioavailability to NO synthase in human penile corpus cavernosum smooth muscle, and in clitoral corpus cavernosum and vagina, enzyme plays a role in both female and male sexual arousal) [Cama 2003]; presence of arginine pools, which are accessible to NO synthase and enzyme, but not exchangeable [Topal 2006]; L-arginine + H2O -> L-ornithine + urea [Di Costanzo 2007, Iyamu 2007, Kashyap 2008, Alarcon 2006, Yang 2006, Golebiowski 2013, Moon 2014, Tommasi 2018]; L-arginine + H2O -> L-ornithine + urea (arginase competes with nitric oxide synthases for L-arginine as the common substrate) [Schnorr 2008]; the wild type enzyme does not hydrolyze 1-amino-4-guanidinobutane (agmatine) [Alarcon 2006]; recombinant human arginase I (rhArg-PEG), an arginine-depleting enzyme, can inhibit the growth of arginine-dependent tumors [Lam 2009]; hereditary defects in arginase compromise structure and catalysis, which results in an accumulation of arginine in the blood known as hyperarginemia. Arginase deficiency can also result in the accumulation of nitrogen in the form of ammonia, which results in hyperammonemia [Dowling 2008]; complex regulation of natural killer cell functions by arginine availability [Oberlies 2009]
Substrates and products in Homo sapiens: L-arginine + H2O -> L-ornithine + urea [Reyero 1975, Beruter 1978, Colombo 1984, Grody 1987, Ikemoto 1990, Colleluori 2001a, Orellana 2002, Lopez 2005, Di Costanzo 2005, Garcia 2009, Shishova 2009, Tsui 2009, Lam 2009, Dowling 2008, Oberlies 2009, Ilies 2010, Stone 2010, Zakalskiy 2012]; isozyme selectivity in binding and substrate, products, and inhibitors [Colleluori 2001a]; L-arginine + H2O -> L-ornithine + urea (reaction intermediate is Nomega-hydroxy-L-arginine) [Cox 2001, Colleluori 2001b]; L-arginine + H2O => L-ornithine + urea [Cama 2003]; agmatine + H2O -> 1,4-diaminobutane + urea (for wild-type, no substrate. Hydrolysis by mutant N149D) [Lopez 2005]
Metals and ions in Homo sapiens: Mn2+ (activating) [Reyero 1975, Beruter 1978, Colombo 1984, Grody 1987, Ikemoto 1990]; Co2+ (activating) [Grody 1987]; Mn2+ (activates, role of weakly and tightly bound metal ions in wild-type and mutant enzymes, metal content, overview) [Orellana 2002]; Mn2+ (manganese-metalloenzyme, binuclear cluster, binding structure) [Cama 2003]; Mn2+ (activation. after dialysis with EDTA, wild-type and mutant H145N contain 1.1 and 1.3 Mn2+ per subunit, resp., and are hlaf-.active. Mutant H120N contains less than 0.1 Mn2+ per subunit and is inactive) [Lopez 2005]; Mn2+ (binuclear cluster) [Di Costanzo 2005]; Mn2+ (manganese metalloenzyme, each monomer contains two manganese ions) [Di Costanzo 2007]; Mn2+ (essentiell for activity) [Alarcon 2006]; Guanidinium chloride (the single mutant R308A changes to a trimeric and kinetically cooperative form, whereas the other enzyme variants are not altered) [Garcia 2009]; Mn2+ (increase in enzyme activity by incubation with 5 mM Mn2+ for 10 min at 60°C) [Garcia 2009]; Mn2+ (binuclear manganese metalloenzyme) [Shishova 2009]; Mn2+ (manganese metalloenzyme) [Dowling 2008]; pairwise saturation mutagenesis of the first- and second-shell metal ligands in human arginase I shows that several metal binding ligands are actually quite tolerant to amino acid substitutions. The strict conservation of the second-shell metal binding residues in eukaryotic arginases does not reflect kinetic optimization of the enzyme during the course of evolution [Stone 2010]; Mn2+ (contains Mn2+) [Golebiowski 2013]
Activators (+) in Homo sapiens: IL-4 (interleukin IL-4, up to 16-fold stimulation of enzyme activity in RAW-264.7 cell, in combinantion with rolipram additional activation. No stimulation of enzyme in alveolar macrophages by IL-4 alone, but increase of stimulation by forskolin and 3-isobutyl-1-methylxanthine, IBMX, in presence of IL-4) [Erdely 2006]; rolipram increases stimulation by interleukin IL-4 and transforming growth factor beta [Erdely 2006]; TGF-beta (transforming growth factor, up to 5-fold stimulation, further stimulation in combination with rolipram) [Erdely 2006]; thrombin (up to 2fold stimulation, dose- and time-dependent) [Ming 2004]; fibrin has no effect on arginase activity [Yang 2006]; thrombin (endothelial cell exposition to 10 U/ml thrombin for 4 h leads to 1.6fold increased arginase activity) [Yang 2006]; thrombin receptor antagonist peptide (endothelial cell exposition to 10 U/ml thrombin receptor antagonist peptide for 4 h leads to increased arginase activity) [Yang 2006]
Inhibitors (-) in Homo sapiens: citrulline [Beruter 1978]; Indospicine [Beruter 1978]; L-ornithine [Beruter 1978, Alarcon 2006, Stone 2010]; adenosine [Colombo 1984]; Inosine [Colombo 1984]; Borate (noncompetitive) [Colleluori 2001a]; ornithine is a poor inhibitor of isozyme type II, isozyme selectivity in binding and substrate, products, and inhibitors [Colleluori 2001a]; diethyl dicarbonate (causes a loss in ability of Mn2+ to reactivate inactive subunits of wild-type and mutant enzyme H141F, effect is reversed by hydroxylamine) [Orellana 2002]; EDTA [Orellana 2002]; lysine [Orellana 2002]; (S)-(2-boronoethyl)-L-cysteine (boronic acid-based transition state analogue, classical competitive inhibition at pH 7.5, slow-binding inhibition at pH 9.5) [Colleluori 2001b]; 2(S)-amino-6-boronohexanoic acid (boronic acid-based transition state analogue, classical competitive inhibition at pH 7.5, slow-binding inhibition at pH 9.5) [Colleluori 2001b]; agmatine [Colleluori 2001b]; L-argininamide [Colleluori 2001b]; L-argininic acid [Colleluori 2001b]; L-canavanine [Colleluori 2001b]; L-homoarginine [Colleluori 2001b]; L-N5-(1-iminoethyl)-ornithine [Colleluori 2001b]; L-N6-(1-iminoethyl)-lysine [Colleluori 2001b]; L-thiocitrulline [Colleluori 2001b]; Nomega-amino-L-arginine [Colleluori 2001b]; Nomega-hydroxy-L-arginine (competitive, reaction intermediate) [Colleluori 2001b]; Nomega-hydroxy-nor-L-arginine (competitive, reaction intermediate analogue) [Colleluori 2001b]; Nomega-Nitro-L-arginine [Colleluori 2001b]; S-(2-aminoethyl)isothiourea [Colleluori 2001b]; S-(3-aminopropyl)isothiourea [Colleluori 2001b]; S-methyl-L-thiocitrulline [Colleluori 2001b]; 2(S)-amino-6-boronohexanoic acid (transition state analogue inhibitor) [Cama 2003]; S-(2-boronoethyl)-L-cysteine (transition state analogue inhibitor) [Cama 2003]; Nomega-hydroxy-nor-L-arginine (in unstimulated HUVEC cells, dose-dependent reduction of enzyme activity, maximum inhibition at 0.02 mM. In cells stimulated by thrombin with or without extracellular L-arginine, stimulation of NO synthase and NO release, with significant reduction of enzyme activity) [Topal 2006]; 2(S)-amino-6-boronohexanoic acid (Kd-value 5 nM, complete inhibition of enzyme in cytoplasmic extracts of myeloid suppressor cells by 0.05 mM) [Di Costanzo 2005]; S-(2-boronoethyl)-L-cysteine (Kd-value 270 nM) [Di Costanzo 2005]; Woodward's reagent K (complete inactivation, reactivation by 0.5 M hydroxylamine. Reactivated enzyme can be inactivated again) [Carvajal 2004]
Inhibitors (-) in Homo sapiens: 2(S)-amino-6-boronohexanoic acid [Di Costanzo 2007, Shishova 2009]; (-)-epicatechin ((-)-epicatechin leads to a decreased arginase-2 mRNA expression after 24 h of incubation, in contrast a weak basal arginase-1 mRNA expression is not affected) [Schnorr 2008]; flavanol-rich cocoa (cocoa flavanols lower arginase-2 mRNA expression and activity) [Schnorr 2008]; Chloroquine (inhibits arginase in a dose-dependent manner, and displays a linear competitive inhibition on sickle erythrocyte arginase) [Iyamu 2007]; Insulin (reduces arginase activity) [Kashyap 2008]; EDTA (after dialysis against EDTA and assay in the absence of Mn2+, the wild type enzyme exhibits 50% activity) [Alarcon 2006]; Guanidinium chloride [Alarcon 2006]; EDTA (in contrast with R308A, the monomeric E256Q variant of the human enzyme is totally inactivated by dialysis in the presence of EDTA, leading to the suggestion that the quaternary structure could play a role in the affinity of metal binding to arginase) [Garcia 2009]; S-(2-boronoethyl)-L-cysteine [Shishova 2009]; (S)-2-amino-7-oxoheptanoic acid [Dowling 2008]; arginase activity functionally inhibits nitric oxide synthase by depleting the substrate pool of L-arginine, and nitric oxide synthase activity potentially inhibits arginase by generating and releasing small amounts of the intermediate N-hydroxy-L-arginine, a competitive inhibitor of arginase, and also by generating nitric oxide itself, which can nitrosylate cysteine residues of human arginase I to modulate its activity; arginase activity functionally inhibits nitric oxide synthase by depleting the substrate pool of L-arginine, and nitric oxide synthase activity potentially inhibits arginase by generating and releasing small amounts of the intermediate N-hydroxy-L-arginine, a competitive inhibitor of arginase, and also by generating nitric oxide itself, which can nitrosylate cysteine residues of human arginase I to modulate its activity [Dowling 2008]; Nomega-hydroxy-L-arginine [Oberlies 2009]; L-lysine (binds to isoform arginase I with Kd of 13.1 microM) [Di Costanzo 2010]; Nomega-hydroxy-L-arginine (i.e. NOHA, binds to isoform arginase I with Kd of 3.6 microM) [Di Costanzo 2010]; Nomega-hydroxy-nor-L-arginine (i.e. nor-NOHA, binds to isoform arginase I with Kd of 517 nM, surface plasmon resonance, or Kd of 50 nM, isothermal titration calorimetry) [Di Costanzo 2010]; (2S)-2-amino-3-(2-amino-1H-imidazol-5-yl)propanoic acid (2-aminoimidazole amino acid inhibitor in which the 2-aminoimidazole moiety serves as a guanidine mimetic) [Ilies 2010]
Inhibitors (-) in Homo sapiens: (2S)-2-amino-5-(1H-imidazol-2-ylamino)pentanoic acid (2-aminoimidazole amino acid inhibitor in which the 2-aminoimidazole moiety serves as a guanidine mimetic) [Ilies 2010]; 2-(S)-amino-5-(2-aminoimidazol-1-yl)pentanoic acid (2-aminoimidazole amino acid inhibitor in which the 2-aminoimidazole moiety serves as a guanidine mimetic) [Ilies 2010]; 2-(aminomethyl)-6-borononorleucine [Golebiowski 2013]; 2-amino-6-borono-2-(difluoromethyl)-hexanoic acid [Golebiowski 2013]; 2-amino-6-borono-2-butylhexanoic acid [Golebiowski 2013]; 2-amino-6-borono-2-methyl-hexanoic acid [Golebiowski 2013]; 2-amino-6-boronohexanoic acid [Golebiowski 2013]; 2-[(benzylamino)methyl]-6-borononorleucine [Golebiowski 2013]; 6-borono-2-(2-hydroxyethyl)norleucine [Golebiowski 2013]; 6-borono-2-(3-methoxypropyl)norleucine [Golebiowski 2013]; 6-borono-2-(hydroxymethyl)norleucine [Golebiowski 2013]; 6-borono-2-ethylnorleucine [Golebiowski 2013]; 6-borono-2-methylnorleucine [Golebiowski 2013]; 6-borono-2-propan-2-ylnorleucine [Golebiowski 2013]; 6-borono-2-[2-(4-hydroxypiperidin-1-yl)ethyl]norleucine [Golebiowski 2013]; 6-borono-2-[2-(diethylamino)ethyl]norleucine [Golebiowski 2013]; 6-borono-2-[2-(morpholin-4-yl)ethyl]norleucine [Golebiowski 2013]; 6-borono-2-[2-(pyrrolidin-1-yl)ethyl]norleucine [Golebiowski 2013]; alpha-(4-boronobutyl)histidine [Golebiowski 2013]; alpha-(4-boronobutyl)phenylalanine [Golebiowski 2013]; Nomega-hydroxy-nor-L-arginine [Moon 2014]; agmatine (poor arginase 1 inhibitor) [Tommasi 2018]; asymmetric dimethylarginine (poor arginase 1 inhibitor) [Tommasi 2018]; homoarginine (at 2 mM arginine, 18% and 94% inhibition of arginase 2 is observed by homoarginine at the concentration of 1 and 10 mM. At 0.1 mM arginine, the conversion of arginine to ornithine by arginase 2 is inhibited by 47% and 88% in the presence of 1 mM and 10 mM homoarginine. No significant inhibition of arginase 2 is observed at physiological homoarginine concentrations; at Km concentration (3 mM) of the substrate arginine, 1 mM homoarginine inhibits arginase 1 activity by 14%, whereas a concentration of 10 mM results in 50% inhibition of the enzyme. At 0.1 mM arginine, arginase 1 inhibition by 1 mM and 10 mM homoarginine is 30% and 76%, respectively. No significant inhibitory effects of arginase 1 activity are observed with physiological concentrations of homoarginine, 0.001-0.01 mM) [Tommasi 2018]; lysine (at 2 mM arginine, 42% and 67% inhibition of arginase 2 is observed by lasine at 1 mM and 10 mM. At 0.1 mM arginine, the conversion of arginine to ornithine by arginase 2 is inhibited by 44% and 88% in the presence of 1 mM and 10 mM lysine. No significant inhibition of arginase 2 is observed at physiological lysine concentrations; at concentrations of 1 and 10 mM, 39% and 78% inhibition of arginase 1 activity at Km concentration (3 mM) of the substrate arginine, and 44% and 81% inhibition at physiological arginine concentrations. No significant inhibitory effects of arginase 1 activity are observed with physiological concentrations of lysine, 0.1-1.0 mM) [Tommasi 2018]
Inhibitors (-) in Homo sapiens: Mn2+ (the rate of arginase 1-mediated ornithine formation from L-arginine is 20% higher in absence of Mn2+ supplementation; the rate of arginase 1-mediated ornithine formation from L-arginine is 20% higher in absence of Mn2+ supplementation) [Tommasi 2018]; arginase inhibition is unlikely to play a significant role in the cardio-protective effects of homoarginine; arginase inhibition is unlikely to play a significant role in the cardio-protective effects of homoarginine [Tommasi 2018]; NG-monomethyl-L-arginine (poor arginase 1 inhibitor) [Tommasi 2018]; proline (poor arginase 1 inhibitor) [Tommasi 2018]; symmetric dimethylarginine (poor arginase 1 inhibitor) [Tommasi 2018]
Ki in Homo sapiens: 0.3 mM for Borate [Colleluori 2001a]; estimated Ki for several inhibitors, overview, inhibition kinetics [Colleluori 2001b]; 0.0000085 mM for 2(S)-amino-6-boronohexanoic acid (pH 9.5, 22°C) [Colleluori 2001b]; 0.00003 mM for (S)-(2-boronoethyl)-L-cysteine (pH 9.5, 22°C) [Colleluori 2001b]; 0.000051 mM for Nomega-hydroxy-nor-L-arginine (pH 7.5, 22°C) [Colleluori 2001b]; 0.00025 mM for 2(S)-amino-6-boronohexanoic acid (pH 7.5, 22°C) [Colleluori 2001b]; 0.00031 mM for (S)-(2-boronoethyl)-L-cysteine (pH 7.5, 22°C) [Colleluori 2001b]; 0.0016 mM for Nomega-hydroxy-L-arginine (pH 7.5, 22°C) [Colleluori 2001b]; 0.023 mM for Chloroquine (at pH 6.8 and 37°C) [Iyamu 2007]; 0.041 mM for Chloroquine (at pH 7.4 and 37°C) [Iyamu 2007]; 1 mM for L-ornithine (wild type enzyme) [Alarcon 2006]; 7.8 mM for L-ornithine (mutant enzyme N130D) [Alarcon 2006]; 39 mM for Guanidinium chloride (mutant enzyme N130D) [Alarcon 2006]; 56 mM for Guanidinium chloride (wild type enzyme) [Alarcon 2006]; 0.004 mM for 2-(S)-amino-5-(2-aminoimidazol-1-yl)pentanoic acid (pH not specified in the publication, temperature not specified in the publication) [Ilies 2010]; 0.3 mM for (2S)-2-amino-3-(2-amino-1H-imidazol-5-yl)propanoic acid (pH not specified in the publication, temperature not specified in the publication) [Ilies 2010]; 0.5 mM for (2S)-2-amino-5-(1H-imidazol-2-ylamino)pentanoic acid (pH not specified in the publication, temperature not specified in the publication) [Ilies 2010]; 0.05 mM for L-ornithine (product inhibition constant, Co2+-activated mutant S230G, pH 7.4, 37°C) [Stone 2010]; 0.09 mM for L-ornithine (product inhibition constant, Co2+-activated mutant D181N/S230G, pH 7.4, 37°C) [Stone 2010]; 0.11 mM for L-ornithine (product inhibition constant, Co2+-activated mutant D181N, pH 7.4, 37°C) [Stone 2010]; 0.7 mM for L-ornithine (product inhibition constant, Mn2+-activated mutant S230G, pH 7.4, 37°C) [Stone 2010]; 1 mM for L-ornithine (product inhibition constant, Mn2+-activated mutant D181N/S230G, pH 7.4, 37°C) [Stone 2010]; 2.4 mM for L-ornithine (product inhibition constant, Mn2+-activated mutant D181N, pH 7.4, 37°C) [Stone 2010]; 0.5 mM for lysine (arginase 2, pH and temperature not specified in the publication) [Tommasi 2018]; 1.73 mM for homoarginine (arginase 2, pH and temperature not specified in the publication) [Tommasi 2018]; 1.79 mM for lysine (arginase 1, pH and temperature not specified in the publication) [Tommasi 2018]; 6.1 mM for homoarginine (arginase 1, pH and temperature not specified in the publication) [Tommasi 2018]
IC50 in Homo sapiens: 0.077 mM for Chloroquine (at pH 6.8 and 37°C) [Iyamu 2007]; 0.109 mM for Chloroquine (at pH 7.4 and 37°C) [Iyamu 2007]; 0.00032 mM for 6-borono-2-[2-(pyrrolidin-1-yl)ethyl]norleucine (arginase I, at pH 7.4 and 37°C) [Golebiowski 2013]; 0.00037 mM for 6-borono-2-[2-(4-hydroxypiperidin-1-yl)ethyl]norleucine (arginase I, at pH 7.4 and 37°C) [Golebiowski 2013]; 0.00052 mM for 6-borono-2-[2-(diethylamino)ethyl]norleucine (arginase I, at pH 7.4 and 37°C) [Golebiowski 2013]; 0.00062 mM for 6-borono-2-[2-(pyrrolidin-1-yl)ethyl]norleucine (arginase II, at pH 7.4 and 37°C) [Golebiowski 2013]; 0.000934 mM for 6-borono-2-[2-(diethylamino)ethyl]norleucine (arginase II, at pH 7.4 and 37°C) [Golebiowski 2013]; 0.00098 mM for 6-borono-2-[2-(4-hydroxypiperidin-1-yl)ethyl]norleucine (arginase II, at pH 7.4 and 37°C) [Golebiowski 2013]; 0.00135 mM for 2-(aminomethyl)-6-borononorleucine (arginase II, at pH 7.4 and 37°C) [Golebiowski 2013]; 0.00145 mM for 2-amino-6-boronohexanoic acid (arginase I, at pH 7.4 and 37°C) [Golebiowski 2013]; 0.00192 mM for 2-amino-6-boronohexanoic acid (arginase II, at pH 7.4 and 37°C) [Golebiowski 2013]; 0.00207 mM for 2-(aminomethyl)-6-borononorleucine (arginase I, at pH 7.4 and 37°C) [Golebiowski 2013]; 0.00225 mM for 6-borono-2-(hydroxymethyl)norleucine (arginase I, at pH 7.4 and 37°C) [Golebiowski 2013]; 0.00228 mM for alpha-(4-boronobutyl)histidine (arginase I, at pH 7.4 and 37°C) [Golebiowski 2013]; 0.00326 mM for 2-[(benzylamino)methyl]-6-borononorleucine (arginase I, at pH 7.4 and 37°C) [Golebiowski 2013]; 0.0034 mM for 6-borono-2-methylnorleucine (arginase I, at pH 7.4 and 37°C) [Golebiowski 2013]; 0.00372 mM for alpha-(4-boronobutyl)histidine (arginase II, at pH 7.4 and 37°C) [Golebiowski 2013]; 0.00402 mM for 6-borono-2-[2-(morpholin-4-yl)ethyl]norleucine (arginase II, at pH 7.4 and 37°C) [Golebiowski 2013]; 0.0041 mM for 6-borono-2-ethylnorleucine (arginase I, at pH 7.4 and 37°C) [Golebiowski 2013]; 0.00428 mM for 6-borono-2-(hydroxymethyl)norleucine (arginase II, at pH 7.4 and 37°C) [Golebiowski 2013]; 0.0045 mM for 2-amino-6-borono-2-butylhexanoic acid (arginase II, at pH 7.4 and 37°C) [Golebiowski 2013]; 0.0046 mM for 6-borono-2-ethylnorleucine (arginase II, at pH 7.4 and 37°C) [Golebiowski 2013]; 0.00512 mM for 6-borono-2-(3-methoxypropyl)norleucine (arginase I, at pH 7.4 and 37°C) [Golebiowski 2013]; 0.00538 mM for 6-borono-2-[2-(morpholin-4-yl)ethyl]norleucine (arginase I, at pH 7.4 and 37°C) [Golebiowski 2013]
IC50 in Homo sapiens: 0.0057 mM for 6-borono-2-methylnorleucine (arginase II, at pH 7.4 and 37°C) [Golebiowski 2013]; 0.00598 mM for 2-[(benzylamino)methyl]-6-borononorleucine (arginase II, at pH 7.4 and 37°C) [Golebiowski 2013]; 0.00644 mM for 6-borono-2-(3-methoxypropyl)norleucine (arginase II, at pH 7.4 and 37°C) [Golebiowski 2013]; 0.0105 mM for alpha-(4-boronobutyl)phenylalanine (arginase I, at pH 7.4 and 37°C) [Golebiowski 2013]; 0.01124 mM for 6-borono-2-propan-2-ylnorleucine (arginase I, at pH 7.4 and 37°C) [Golebiowski 2013]; 0.0155 mM for 6-borono-2-propan-2-ylnorleucine (arginase II, at pH 7.4 and 37°C) [Golebiowski 2013]; 0.017 mM for alpha-(4-boronobutyl)phenylalanine (arginase II, at pH 7.4 and 37°C) [Golebiowski 2013]; 0.019 mM for 6-borono-2-(2-hydroxyethyl)norleucine (arginase I, at pH 7.4 and 37°C) [Golebiowski 2013]; 0.057 mM for 6-borono-2-(2-hydroxyethyl)norleucine (arginase II, at pH 7.4 and 37°C) [Golebiowski 2013]; 0.88 mM for lysine (arginase 2, pH and temperature not specified in the publication) [Tommasi 2018]; 2.52 mM for homoarginine (arginase 2, pH and temperature not specified in the publication) [Tommasi 2018]; 3.64 mM for lysine (arginase 1, pH and temperature not specified in the publication) [Tommasi 2018]; 8.14 mM for homoarginine (arginase 1, pH and temperature not specified in the publication) [Tommasi 2018]
KM in Homo sapiens: 4.8 mM for L-arginine (about pH 7.0) [Colleluori 2001a]; 0.3 mM for L-arginine (wild-type enzyme, pH 9.5) [Cama 2003]; 2.4 mM for L-arginine (truncated mutant enzyme, pH 9.5) [Cama 2003]; 1.4 mM for L-arginine (37°C, pH 9.0, wild-type) [Lopez 2005]; 1.5 mM for L-arginine (37°C, pH 9.0, mutant H145N) [Lopez 2005]; 1.6 mM for L-arginine (37°C, pH 9.0, mutant H120N) [Lopez 2005]; 2.5 mM for agmatine (37°C, pH 9.0, mutant N149D) [Lopez 2005]; 0.02 mM for L-arginine (pH 9.5) [Di Costanzo 2005]; 0.08 mM for L-arginine (pH 8.5) [Di Costanzo 2005]; 7.6 mM for L-arginine (at pH 8.5, in H2O buffer) [Di Costanzo 2007]; 7.7 mM for L-arginine (at pH 8.5, in D2O buffer) [Di Costanzo 2007]; 1.81 mM for L-arginine (at pH 6.8 and 37°C) [Iyamu 2007]; 2.08 mM for L-arginine (at pH 6.8 and 37°C) [Iyamu 2007]; 1.5 mM for L-arginine (wild type enzyme, at 37°C) [Alarcon 2006]; 13.3 mM for L-arginine (mutant enzyme N130D, at 37°C) [Alarcon 2006]; 1.5 mM for L-arginine (wild-type, pH 9.5) [Garcia 2009]; 3.7 mM for L-arginine (monomeric E256Q variant, pH 9.5) [Garcia 2009]; 1.5 mM for L-arginine (wild type) [Shishova 2009]; 40 mM for L-arginine (D183N mutant) [Shishova 2009]; 136 mM for L-arginine (D183A mutant) [Shishova 2009]; 1.9 mM for L-arginine (native rhArg1) [Tsui 2009]; 2.9 mM for L-arginine (Km of pegylated rhArg1 (rhArg1-peg5,000 mw)) [Tsui 2009]; 0.08 mM for L-arginine (mutant S230G, activated by Co2+, pH 7.4, 37°C) [Stone 2010]; 0.15 mM for L-arginine (mutant D181E/S230A, activated by Co2+, pH 7.4, 37°C) [Stone 2010]; 0.15 mM for L-arginine (mutant S230C, activated by Co2+, pH 7.4, 37°C) [Stone 2010]; 0.15 mM for L-arginine (mutant S230D, activated by Co2+, pH 7.4, 37°C) [Stone 2010]; 0.16 mM for L-arginine (mutant S230T, activated by Co2+, pH 7.4, 37°C) [Stone 2010]; 0.19 mM for L-arginine (mutant D181S/S230G, activated by Co2+, pH 7.4, 37°C) [Stone 2010]; 0.21 mM for L-arginine (mutant D181N/S230G, activated by Co2+, pH 7.4, 37°C) [Stone 2010]; 0.27 mM for L-arginine (mutant D181E, activated by Co2+, pH 7.4, 37°C) [Stone 2010]; 0.28 mM for L-arginine (mutant D181S, activated by Co2+, pH 7.4, 37°C) [Stone 2010]; 0.3 mM for L-arginine (mutant D181N, activated by Co2+, pH 7.4, 37°C) [Stone 2010]; 0.8 mM for L-arginine (mutant S230G, activated by Mn2+, pH 7.4, 37°C) [Stone 2010]; 2.1 mM for L-arginine (mutant S230C, activated by Mn2+, pH 7.4, 37°C) [Stone 2010]; 2.8 mM for L-arginine (mutant D181N/S230G, activated by Mn2+, pH 7.4, 37°C) [Stone 2010]; 3 mM for L-arginine (mutant D181N, activated by Mn2+, pH 7.4, 37°C) [Stone 2010]
KM in Homo sapiens: 21.8 mM for L-arginine (pH 9.4, 37°C) [Zakalskiy 2012]; 1.9 mM for L-arginine (arginase 2, pH and temperature not specified in the publication) [Tommasi 2018]; 3.3 mM for L-arginine (arginase 1, pH and temperature not specified in the publication) [Tommasi 2018]

References:
[Reyero 1975] Reyero, C.; Dorner, F. Purification of arginases from human-leukemic lymphocytes and granulocytes: study of their physicochemical and kinetic properties (1975), Eur. J. Biochem., 56, 137-147.
[Beruter 1978] Beruter, J.; Colombo, J.; Bachmann, C. Purification and properties of arginase from human liver and erythrocytes (1978), Biochem. J., 175, 449-454.
[Colombo 1984] Colombo, J.; Konarska, L. Arginase (1984), Methods Enzym. Anal. , 3rd Ed. (Bergmeyer, H. U. , ed. ), 4, 285-294.
[Grody 1987] Grody, W.W.; Dizikes, G.J.; Cederbaum, S.D. Human arginase isozymes (1987), Isozymes Curr. Top. Biol. Med. Res., 13, 181-214.
[Ikemoto 1990] Ikemoto, M.; Tabata, M.; Miyake, T.; Kono, T.; Mori, M.; Totani, M.; Murchi, T. Expression of human liver arginase in Escherichia coli. Purification and properties of the product (1990), Biochem. J., 270, 697-703.
[Colleluori 2001a] Colleluori, D.M.; Morris, S.M., Jr.; Ash, D.E. Expression, purification, and characterization of human type II arginase (2001), Arch. Biochem. Biophys., 389, 135-143.
[Orellana 2002] Orellana, M.S.; Lopez, V.; Uribe, E.; Fuentes, M.; Salas, M.; Carvajal, N. Insights into the interaction of human liver arginase with tightly and weakly bound manganese ions by chemical modification and site-directed mutagenesis studies (2002), Arch. Biochem. Biophys., 403, 155-159.
[Cox 2001] Cox, J.D.; Cama, E.; Colleluori, D.M.; Pethe, S.; Boucher, J.L.; Mansuy, D.; Ash, D.E.; Christianson, D.W. Mechanistic and metabolic inferences from the binding of substrate analogues and products to arginase (2001), Biochemistry, 40, 2689-2701.
[Colleluori 2001b] Colleluori, D.M.; Ash, D.E. Classical and slow-binding inhibitors of human type II arginase (2001), Biochemistry, 40, 9356-9362.
[Cama 2003] Cama, E.; Colleluori, D.M.; Emig, F.A.; Shin, H.; Kim, S.W.; Kim, N.N.; Traish, A.M.; Ash, D.E.; Christianson, D.W. Human arginase II: crystal structure and physiological role in male and female sexual arousal (2003), Biochemistry, 42, 8445-8451.
[Erdely 2006] Erdely, A.; Kepka-Lenhart, D.; Clark, M.; Zeidler-Erdely, P.; Poljakovic, M.; Calhoun, W.J.; Morris, S.M. Inhibition of phosphodiesterase 4 amplifies cytokine-dependent induction of arginase in macrophages (2006), Am. J. Physiol. Lung Cell Mol. Physiol., 290, L534-L539.
[Grasemann 2005] Grasemann, H.; Schwiertz, R.; Matthiesen, S.; Racke, K.; Ratjen, F. Increased arginase activity in cystic fibrosis airways (2005), Am. J. Respir. Crit. Care Med., 172, 1523-1528.
[Ming 2004] Ming, X.F.; Barandier, C.; Viswambharan, H.; Kwak, B.R.; Mach, F.; Mazzolai, L.; Hayoz, D.; Ruffieux, J.; Rusconi, S.; Montani, J.P.; Yang, Z. Thrombin stimulates human endothelial arginase enzymatic activity via RhoA/ROCK pathway: implications for atherosclerotic endothelial dysfunction (2004), Circulation, 110, 3708-3714.
[Lopez 2005] Lopez, V.; Alarcon, R.; Orellana, M.S.; Enriquez, P.; Uribe, E.; Martinez, J.; Carvajal, N. Insights into the interaction of human arginase II with substrate and manganese ions by site-directed mutagenesis and kinetic studies. Alteration of substrate specificity by replacement of Asn149 with Asp (2005), FEBS J., 272, 4540-4548.
[Morris 2005] Morris, C.R.; Kato, G.J.; Poijakovic, M.; Wang, X.; Blackwelder, W.C.; Sachdev, V.; Hazen, S.L.; Vichinsky, E.P.; Morris, S.M.; Gladwin, M.T. Dysregulated arginine metabolism, hemolysis-associated pulmonary hypertension, and mortality in sickle cell disease (2005), J. Am. Med. Assoc., 294, 81-90.
[Topal 2006] Topal, J.L.; Brunet, A.; Walch, L.; Boucher, J.L.; David-Dufilho, M. Mitochondrial arginase II modulates nitric-oxide synthesis through nonfreely exchangeable L-arginine pools in human endothelial cells (2006), J. Pharmacol. Exp. Ther., 318, 1368-1374.
[Ishikawa 2006] Ishikawa, T.; Harada, T.; Koi, H.; Kubota, T.; Azuma, H.; Aso, T. Identification of arginase in human placental villi (2006), Placenta, 28, 133-138.
[Di Costanzo 2005] Di Costanzo, L.; Sabio, G.; Mora, A.; Rodriguez, P.C.; Ochoa, A.C.; Centeno, F.; Christianson, D.W. Crystal structure of human arginase I at 1.29-A resolution and exploration of inhibition in the immune response (2005), Proc. Natl. Acad. Sci. USA, 102, 13058-13063.
[Carvajal 2004] Carvajal, N.; Uribe, E.; Lopez, V.; Salas, M. Inactivation of human liver arginase by Woodwards reagent K: evidence for reaction with His141 (2004), Protein J., 23, 179-183.
[Di Costanzo 2007] Di Costanzo, L.; Moulin, M.; Haertlein, M.; Meilleur, F.; Christianson, D.W. Expression, purification, assay, and crystal structure of perdeuterated human arginase I (2007), Arch. Biochem. Biophys., 465, 82-89.
[Schnorr 2008] Schnorr, O.; Brossette, T.; Momma, T.Y.; Kleinbongard, P.; Keen, C.L.; Schroeter, H.; Sies, H. Cocoa flavanols lower vascular arginase activity in human endothelial cells in vitro and in erythrocytes in vivo (2008), Arch. Biochem. Biophys., 476, 211-215.
[Iyamu 2007] Iyamu, E.W.; Ekekezie, C.; Woods, G.M. In vitro evidence of the inhibitory capacity of chloroquine on arginase activity in sickle erythrocytes (2007), Br. J. Haematol., 139, 337-343.
[Kashyap 2008] Kashyap, S.R.; Lara, A.; Zhang, R.; Park, Y.M.; DeFronzo, R.A. Insulin reduces plasma arginase activity in type 2 diabetic patients (2008), Diabetes Care, 31, 134-139.
[Alarcon 2006] Alarcon, R.; Orellana, M.S.; Neira, B.; Uribe, E.; Garcia, J.R.; Carvajal, N. Mutational analysis of substrate recognition by human arginase type I -agmatinase activity of the N130D variant (2006), FEBS J., 273, 5625-5631.
[Yang 2006] Yang, L.; Lewis, C.M.; Chandrasekharan, U.M.; Kinney, C.M.; Dicorleto, P.E.; Kashyap, V.S. Arginase activity is increased by thrombin: a mechanism for endothelial dysfunction in arterial thrombosis (2006), J. Am. Coll. Surg., 203, 817-826.
[North 2009] North, M.L.; Khanna, N.; Marsden, P.A.; Grasemann, H.; Scott, J.A. Functionally Important Role for Arginase 1 in the Airways Hyperresponsiveness of Asthma (2009), Am. J. Physiol. Lung Cell Mol. Physiol., 296, L911-L920.
[Garcia 2009] Garcia, D.; Uribe, E.; Lobos, M.; Orellana, M.S.; Carvajal, N. Studies on the functional significance of a C-terminal S-shaped motif in human arginase type I: essentiality for cooperative effects (2009), Arch. Biochem. Biophys., 481, 16-20.
[Chrzanowska 2008] Chrzanowska, A.; Krawczyk, M.; Baranczyk-Kuzma, A. Changes in arginase isoenzymes pattern in human hepatocellular carcinoma (2008), Biochem. Biophys. Res. Commun., 377, 337-340.
[Shishova 2009] Shishova, E.Y.; Di Costanzo, L.; Emig, F.A.; Ash, D.E.; Christianson, D.W. Probing the specificity determinants of amino acid recognition by arginase (2009), Biochemistry, 48, 121-131.
[Tsui 2009] Tsui, S.M.; Lam, W.M.; Lam, T.L.; Chong, H.C.; So, P.K.; Kwok, S.Y.; Arnold, S.; Cheng, P.N.; Wheatley, D.N.; Lo, W.H.; Leung, Y.C. Pegylated derivatives of recombinant human arginase (rhArg1) for sustained in vivo activity in cancer therapy: preparation, characterization and analysis of their pharmacodynamics in vivo and in vitro and action upon hepatocellular carcinoma cell (HCC) (2009), Cancer Cell Int., 9, 9.
[Lam 2009] Lam, T.L.; Wong, G.K.; Chong, H.C.; Cheng, P.N.; Choi, S.C.; Chow, T.L.; Kwok, S.Y.; Poon, R.T.; Wheatley, D.N.; Lo, W.H.; Leung, Y.C. Recombinant human arginase inhibits proliferation of human hepatocellular carcinoma by inducing cell cycle arrest (2009), Cancer Lett., 277, 91-100.
[Dowling 2008] Dowling, D.P.; Di Costanzo, L.; Gennadios, H.A.; Christianson, D.W. Evolution of the arginase fold and functional diversity (2008), Cell. Mol. Life Sci., 65, 2039-2055.
[Shukla 2009] Shukla, V.K.; Tandon, A.; Ratha, B.K.; Sharma, D.; Singh, T.B.; Basu, S. Arginase activity in carcinoma of the gallbladder: a pilot study (2009), Eur. J. Cancer Prev., 18, 199-202.
[Oberlies 2009] Oberlies, J.; Watzl, C.; Giese, T.; Luckner, C.; Kropf, P.; Mueller, I.; Ho, A.D.; Munder, M. Regulation of NK cell function by human granulocyte arginase (2009), J. Immunol., 182, 5259-5267.
[Chrzanowska 2009] Chrzanowska, A.; Gajewska, B.; Baranczyk-Kuzma, A. Arginase isoenzymes in human cirrhotic liver (2009), Acta Biochim. Pol., 56, 465-469.
[Di Costanzo 2010] Di Costanzo, L.; Ilies, M.; Thorn, K.J.; Christianson, D.W. Inhibition of human arginase I by substrate and product analogues (2010), Arch. Biochem. Biophys., 496, 101-108.
[Ilies 2010] Ilies, M.; Di Costanzo, L.; North, M.L.; Scott, J.A.; Christianson, D.W. 2-aminoimidazole amino acids as inhibitors of the binuclear manganese metalloenzyme human arginase I (2010), J. Med. Chem., 53, 4266-4276.
[Gannon 2010] Gannon, P.O.; Godin-Ethier, J.; Hassler, M.; Delvoye, N.; Aversa, M.; Poisson, A.O.; Peant, B.; Alam Fahmy, M.; Saad, F.; Lapointe, R.; Mes-Masson, A.M. Androgen-regulated expression of arginase 1, arginase 2 and interleukin-8 in human prostate cancer (2010), PLoS ONE, 5, e12107.
[Stone 2010] Stone, E.M.; Chantranupong, L.; Georgiou, G. The second-shell metal ligands of human arginase affect coordination of the nucleophile and substrate (2010), Biochemistry, 49, 10582-10588.
[Zakalskiy 2012] Zakalskiy, A.E.; Zakalska, O.M.; Rzhepetskyy, Y.A.; Potocka, N.; Stasyk, O.V.; Horak, D.; Gonchar, M.V. Overexpression of (His)6-tagged human arginase I in Saccharomyces cerevisiae and enzyme purification using metal affinity chromatography (2012), Protein Expr. Purif., 81, 63-68.
[Glazer 2011] Glazer, E.S.; Stone, E.M.; Zhu, C.; Massey, K.L.; Hamir, A.N.; Curley, S.A. Bioengineered human arginase I with enhanced activity and stability controls hepatocellular and pancreatic carcinoma xenografts (2011), Transl. Oncol., 4, 138-146.
[Golebiowski 2013] Golebiowski, A.; Paul Beckett, R.; Van Zandt, M.; Ji, M.K.; Whitehouse, D.; Ryder, T.R.; Jagdmann, E.; Andreoli, M.; Mazur, A.; Padmanilayam, M.; Cousido-Siah, A.; Mitschler, A.; Ruiz, F.X.; Podjarny, A.; Schroeter, H. 2-Substituted-2-amino-6-boronohexanoic acids as arginase inhibitors (2013), Bioorg. Med. Chem. Lett., 23, 2027-2030.
[Moon 2014] Moon, J.; Do, H.J.; Cho, Y.; Shin, M.J. Arginase inhibition ameliorates hepatic metabolic abnormalities in obese mice (2014), PLoS ONE, 9, e103048.
[Tommasi 2018] Tommasi, S.; Elliot, D.J.; Da Boit, M.; Gray, S.R.; Lewis, B.C.; Mangoni, A.A. Homoarginine and inhibition of human arginase activity kinetic characterization and biological relevance (2018), Sci. Rep., 8, 3697 .